MNXR130670: carbonyl reductase (NADPH)

Reaction: 5beta-dihydrotestosterone (MNXM162808) + NADP(+) (MNXM5) = H(+) (MNXM1) + 5beta-androstane-3,17-dione (MNXM727351) + NADPH (MNXM738702)
Mass and charge balanced.
Compounds:
- 5beta-dihydrotestosterone (MNXM162808; chebi:2150), C19H30O2, charge 0, SMILES C[C@]12CCC(=O)C[C@H]1CC[C@@H]1[C@@H]2CC[C@]2(C)[C@@H](O)CC[C@@H]12
- NADP(+) (MNXM5; chebi:58349), C21H25N7O17P3, charge -3, SMILES NC(=O)C1=CC=C[N+]([C@@H]2O[C@H](COP(=O)([O-])OP(=O)([O-])OC[C@H]3O[C@@H](N4C=NC5=C4N=CN=C5N)[C@H](OP(=O)([O-])[O-])[C@@H]3O)[C@@H](O)[C@H]2O)=C1
- H(+) (MNXM1; mnx:PROTON), H, charge 1, SMILES [H+]
- 5beta-androstane-3,17-dione (MNXM727351; chebi:16985), C19H28O2, charge 0, SMILES C[C@]12CCC(=O)C[C@H]1CC[C@@H]1[C@@H]2CC[C@]2(C)C(=O)CC[C@@H]12
- NADPH (MNXM738702; chebi:57783), C21H26N7O17P3, charge -4, SMILES NC(=O)C1=CN([C@@H]2O[C@H](COP(=O)([O-])OP(=O)([O-])OC[C@H]3O[C@@H](N4C=NC5=C4N=CN=C5N)[C@H](OP(=O)([O-])[O-])[C@@H]3O)[C@@H](O)[C@H]2O)C=CC1
EC numbers: 1.1.1.184 (carbonyl reductase (NADPH)); 1.1.1.2 (alcohol dehydrogenase (NADP(+))); 1.1.1.62 (17beta-estradiol 17-dehydrogenase)

The same reaction in each source database:
- SABIO-RK 11639: NADP+ + 5beta-Androstane-17beta-ol-3-one = H+ + NADPH + 5beta-Androstane-3,17-dione
